Curated chemical-gene interactions, Comparative Toxicogenomics Database
Organism: Mus musculus

The compound affects the localization of protein:
- Aifm1, Cycs (PMID 23376438)

The compound results in decreased expression of protein:
- Bax, Bcl2 (PMID 23376438)

The compound results in increased expression of protein:
- Bax, Bcl2 (PMID 23376438)

The compound binds to protein:
- Esr1 (PMID 11162928)

Interactions in context:
- AIFM1 protein affects the susceptibility to the compound (PMID 23376438)
- [pifithrin results in decreased activity of TRP53 protein] inhibits the reaction [the compound affects the abundance of Reactive Oxygen Species] (PMID 23376438)
- [pifithrin results in decreased activity of TRP53 protein] which results in decreased susceptibility to the compound (PMID 23376438)

Compound: zearalenol (MeSH C029659)
